Left side:
- UTP [UTP(4−)]: CHEBI:46398; formula C9H11N2O15P3, charge -4; SMILES O=c1ccn([C@@H]2O[C@H](COP(=O)([O-])OP(=O)([O-])OP(=O)([O-])[O-])[C@@H](O)[C@H]2O)c(=O)[nH]1
- 2 x H2O [water]: CHEBI:15377; formula H2O, charge 0; SMILES O
Right side:
- UMP [uridine 5'-monophosphate(2−)]: CHEBI:57865; formula C9H11N2O9P, charge -2; SMILES O=c1ccn([C@@H]2O[C@H](COP(=O)([O-])[O-])[C@@H](O)[C@H]2O)c(=O)[nH]1
- 2 x phosphate [hydrogenphosphate]: CHEBI:43474; formula HO4P, charge -2; SMILES O=P([O-])([O-])O
- 2 x H(+) [hydron]: CHEBI:15378; formula H, charge 1; SMILES [H+]
Reaction SMILES (left to right): O=C1C=CN([C@@H]2O[C@H](COP(=O)([O-])OP(=O)([O-])OP(=O)([O-])[O-])[C@@H](O)[C@H]2O)C(=O)N1.[H]O[H].[H]O[H]>>O=C1C=CN([C@@H]2O[C@H](COP(=O)([O-])[O-])[C@@H](O)[C@H]2O)C(=O)N1.O=P([O-])([O-])O.O=P([O-])([O-])O.[H+].[H+]
Status: approved, chemically balanced.

Enzymes curated in Swiss-Prot (16 proteins, 6 organisms):
- Homo sapiens (Human): ENTPD3, Ectonucleoside triphosphate diphosphohydrolase 3 (O75355; physiological direction left-to-right; experimental; PMID:10231536, PMID:11300774); ENTPD1, Ectonucleoside triphosphate diphosphohydrolase 1 (P49961; physiological direction left-to-right; by similarity); ENTPD8, Ectonucleoside triphosphate diphosphohydrolase 8 (Q5MY95; physiological direction left-to-right; experimental; PMID:17095758); ENTPD2, Ectonucleoside triphosphate diphosphohydrolase 2 (Q9Y5L3; physiological direction left-to-right; experimental; PMID:10510450)
- Mus musculus (Mouse): Entpd2, Ectonucleoside triphosphate diphosphohydrolase 2 (O55026; physiological direction left-to-right; experimental; PMID:18404504); Entpd1, Ectonucleoside triphosphate diphosphohydrolase 1 (P55772; physiological direction left-to-right; by similarity); Entpd3, Ectonucleoside triphosphate diphosphohydrolase 3 (Q8BFW6; physiological direction left-to-right; experimental; PMID:15130768); Entpd8, Ectonucleoside triphosphate diphosphohydrolase 8 (Q8K0L2; physiological direction left-to-right; experimental; PMID:15122917)
- Rattus norvegicus (Rat): Entpd2, Ectonucleoside triphosphate diphosphohydrolase 2 (O35795; physiological direction left-to-right; experimental; PMID:10231370, PMID:15362980, PMID:23830739); Entpd1, Ectonucleoside triphosphate diphosphohydrolase 1 (P97687; physiological direction left-to-right; experimental; PMID:22100451); Entpd8, Ectonucleoside triphosphate diphosphohydrolase 8 (Q5DRK1; physiological direction left-to-right; by similarity)
- Bos taurus (Bovine): ENTPD8, Ectonucleoside triphosphate diphosphohydrolase 8 (A0JND9; physiological direction left-to-right; by similarity); ENTPD1, Ectonucleoside triphosphate diphosphohydrolase 1 (O18956; physiological direction left-to-right; by similarity)
- Gallus gallus (Chicken): ENTPD8, Ectonucleoside triphosphate diphosphohydrolase 8 (O93295; physiological direction left-to-right; by similarity); ENTPD2, Ectonucleoside triphosphate diphosphohydrolase 2 (P79784; physiological direction left-to-right; by similarity)
- Sus scrofa (Pig): ENTPD1, Ectonucleoside triphosphate diphosphohydrolase 1 (Q9MYU4; physiological direction left-to-right; by similarity)

Literature: PMID:15576788

These participants make up RHEA:64896: UTP + 2 H2O = UMP + 2 phosphate + 2 H(+)
Gene Ontology function: GO:0004050 apyrase activity
Cross-references: MetaCyc RXN-12199
Comment: Multi-step reaction: RHEA:64900 and RHEA:64876.
Specific form of: a ribonucleoside 5'-triphosphate + 2 H2O = a ribonucleoside 5'-phosphate + 2 phosphate + 2 H(+) (RHEA:36795)
